Kinetic measurements of one enzymatic reaction
Saccharomyces cerevisiae: enzyme, DIC1 (Q06143). Source: Characterization, purification and properties of the yeast mitochondrial dicarboxylate carrier (Saccharomyces cerevisiae) (PMID 8831951).
  - forward direction; pH 7, 22 °C; Km(Malonate) 0.0025 M, concentration(Malate) 0.02 M, Vmax 3.333e-06 mol s^-1 g^-1

Reaction: Malonate + Malate <-> Malonate + Malate (SABIO-RK)